A compound

[Properties]
Formula: C32H44O7
Exact mass: 540.3087
Mol weight: 540.69

This compound is Condurangogenin C.
KEGG compound C17766

[Cross-references]
PubChem: 163311812
ChEBI: 190265
